Category: Primary cilium
Organism: Homo sapiens
Source: HPA subcellular, location

Members (378):
- ABITRAM, ACTN1, ACTN2, ACTN3, ACTN4, ACTR1A, ACTR1B, ACVR1B, ADAMTS20, ADCY2, ADCY3, ADCY5, ADCY9, ADH1A, ADH1B, ADH1C, ADORA1, ADRB2, AGBL5, AGTPBP1, AHI1, AIDA, AKT1, AKT3, ANKRD35, ANKRD65, ANKS6, ANO10, ANO3, ARFGAP1, ARHGAP1, ARL13B, ARL15, ARL16, ARL3, ARL6, ATP2A2, ATP2B4, ATXN10, AXDND1, AXIN1, BBS5, BBS9, BMP2, BRAF, C2CD4C, C7orf57, CACNA1C, CAMK1G, CAMK2N1
- CAPSL, CATSPER2, CCDC14, CCDC40, CCDC66, CDC42EP5, CDKN1B, CEP131, CEP290, CEP55, CEP70, CEP76, CEP83, CEP89, CERS5, CFAP126, CFAP221, CFAP300, CFAP418, CFAP52, CFAP57, CFAP97, CHRM2, CILK1, CKAP2, CKAP2L, CKAP5, CLNS1A, CLUAP1, CNGA1, CREB3, CRX, CRYBG3, CSNK1D, CSPP1, CSTPP1, CTNNB1, DAPK3, DCTN1, DDC, DNAAF2, DNAAF6, DNAH2, DNAI1, DNAJA4, DNAJB13, DNALI1, DPCD, DPYSL2, DYNC2I1
- DYNC2I2, DYNC2LI1, DYNLT2B, DZIP1L, EGFR, EHD1, EHD2, EHD3, EHD4, EML4, ENKD1, EPB41L3, EVI2A, FAM149B1, FAN1, FBF1, FBXO38, FGFR1, FHDC1, FKBP1A, FKBP1B, FKBP1C, FLT4, FSIP2, FZD4, FZD6, FZD8, GABARAPL1, GAS8, GLIS3, GPATCH1, GPR161, GPR180, GPR83, GPRC5C, GRB2, GRHL3, GSTM1, GSTM2, GSTM3, GSTM4, GSTM5, GUCA1B, HAUS3, HSD3B1, HSD3B2, HTR7, HYDIN, IDO1, IFT122
- IFT20, IFT22, IFT43, IFT46, IFT52, IFT57, IFT70A, IFT70B, IFT81, IFT88, IGBP1, IGBP1C, IGF1R, IL10RA, INVS, IQCB1, IQCE, KATNIP, KIAA0753, KIAA1671, KIF26B, KIF3A, KIF7, KIF9, KIFC1, KLHL4, KMT5B, LANCL1, LCA5, LDLRAD1, LEPR, LPAR3, LRRC34, LRRC46, LZTFL1, MACIR, MAP1LC3A, MAP1LC3B, MAP1LC3B2, MAP2, MAP2K5, MAP4, MAP4K5, MAP7D3, MAP9, MAPK1, MAPK3, MAPK6, MAPKAP1, MARCKS
- MCM2, MIB1, MICAL1, MNS1, MTR, MYO5A, MYOF, NAA11, NALCN, NBPF1, NBPF10, NBPF11, NBPF12, NBPF14, NBPF15, NBPF19, NBPF20, NBPF26, NBPF8, NBPF9, NECAB1, NEFH, NEK1, NEK2, NEK3, NEK8, NINL, NME5, NPHP3, NRCAM, NUDCD3, NYAP2, OCRL, ODF2, OFD1, OPRL1, PACSIN2, PCM1, PDE11A, PDE4B, PDE4D, PDGFRA, PDIA6, PDZD7, PHLPP2, PIK3CA, PIK3CD, PIK3R4, PINLYP, PJA2
- PKHD1, PMM2, PPARA, PPID, PPP2R3B, PPP2R3C, PPP3R1, PPP3R2, PPP4R4, PQBP1, PRKAA1, PRKACA, PRKACB, PRKACG, PRKCI, PSKH1, PSMA6, PSMB7, PSMD10, PSME3, PTAFR, PTCH1, PTK2, PTPN13, RAB11A, RAB11B, RAB11FIP3, RAB11FIP5, RAB23, RAB34, RAB8A, RCAN2, RFX2, RHOU, RILPL1, RILPL2, RO60, ROBO1, RPAP2, RPAP3, RPGR, RPGRIP1, RSL1D1, RSPH10B, RSPH10B2, RUNDC3B, S100B, SASS6, SDCCAG8, SEPTIN11
- SEPTIN2, SEPTIN3, SEPTIN6, SEPTIN7, SEPTIN8, SEPTIN9, SGTB, SKA1, SKP1, SLC12A4, SLC6A14, SMAD6, SNAP23, SNRNP200, SNX10, SPAG1, SPAG8, SPEF2, SPHK1, SRA1, SSTR3, STAG1, STING1, STK11, STRN3, SUFU, SUGCT, SYNE2, TAOK1, TCHP, TCTN1, TDO2, TEX9, TGFBR1, TMEM138, TMEM237, TMEM252, TOGARAM1, TOM1L2, TPD52, TRIO, TRIP11, TTBK2, TTC21B, TTLL6, TTLL9, TUBA1A, TUBA1B, TUBA1C, TUBA3C
- TUBA3D, TUBA3E, TUBA4A, TUBB, TUBB1, TUBB2A, TUBB2B, TUBB3, TUBB4A, TUBB4B, TUBB6, TUBB8, TUBB8B, TUBGCP5, TULP3, UGGT1, UTRN, VHL, VPS37B, VPS37C, VPS50, WASHC5, WDR11, WDR47, WNT5A, ZC4H2, ZNF330, ZSCAN18